Proposed model of metabolic dependencies in PDAC cells with PLK4-induced centrosome amplification
Stress adaptation pathways and HA–CD44 signaling maintain the survival of pancreatic cancer cells with centrosome amplification. Selahattin Can Ozcan, et al. Cell Commun Signal. 2026;24(NA). PMC13217673, F7

Proposed model of metabolic dependencies in PDAC cells with PLK4-induced centrosome amplification. CA increases cellular vulnerability to inhibition of ROS detoxification pathways and to suppression of both the glucuronic acid and hexosamine biosynthetic pathways (HBP). These cells also exhibit increased dependence on hyaluronic acid synthesis, extracellular glutamine and inositol availability. Moreover, disruption of HA–CD44 signaling impairs centrosome clustering, thereby compromising mitotic fidelity. Created in BioRender. Ozcan, S. (2026) https://BioRender.com/hrtnym8
